Pathway figure: Search space of pathway prediction and A* algorithm for shortest path search
Paper: An efficient algorithm for de novo predictions of biochemical pathways between chemical compounds. Masaomi Nakamura, et al. BMC Bioinformatics. 2012;13(Suppl 17):S8-S8. PMC3521390, F3

Caption: Search space of pathway prediction and A* algorithm for shortest path search. (A) The metabolic pathway prediction problem between compounds can be replaced by a mathematical shortest path search problem. That is, finding the shortest path to reach the integer vector of a goal compound by adding the integer vectors of reaction rules to the integer vectors of intermediate compounds can be considered a shortest path problem in an integer-vector space. (B) In the A* algorithm, the evaluation function (the distance-plus-cost heuristic) f(t) for each node t in the search space is defined as the sum of two functions: the past-cost function p(t), which is the cost (distance) it has taken to get from the starting node to the current node t, and a heuristic estimate h'(t) of the distance to the goal.
